EC 1.1.1.31: 3-hydroxyisobutyrate dehydrogenase

Reaction catalysed:
- 3-hydroxy-2-methylpropanoate + NAD(+) = 2-methyl-3-oxopropanoate + NADH + H(+)
Class: Oxidoreductases (EC 1.-.-.-) > Acting on the CH-OH group of donors (EC 1.1.-.-) > With NAD(+) or NADP(+) as acceptor (EC 1.1.1.-)
Rhea reactions: 3-hydroxy-2-methylpropanoate + NAD(+) = 2-methyl-3-oxopropanoate + NADH + H(+) (RHEA:17681); (S)-3-hydroxy-2-methylpropanoate + NAD(+) = (S)-2-methyl-3-oxopropanoate + NADH + H(+) (RHEA:31275)
Pathways recorded on its proteins:
- Amino-acid degradation; L-valine degradation (18)

Swiss-Prot proteins (18 in 15 organisms):
- Arabidopsis thaliana (Mouse-ear cress): At4g29120 (Q9SZE1), At1g71170 (Q9C991), At1g71180 (Q949M8), At4g20930 (Q9SUC0)
- Bos taurus (Bovine): HIBADH (Q2HJD7)
- Caenorhabditis elegans: B0250.5 (Q9XTI0)
- Dictyostelium discoideum (Social amoeba): hibA (Q54CX6)
- Drosophila melanogaster (Fruit fly): Hibadh (Q9V8M5)
- Homo sapiens (Human): HIBADH (P31937)
- Mesocricetus auratus (Golden hamster): HIBADH (P86199)
- Mus musculus (Mouse): Hibadh (Q99L13)
- Mycobacterium bovis (strain ATCC BAA-935 / AF2122/97): mmsB (P63936)
- Mycobacterium tuberculosis (strain ATCC 25618 / H37Rv): mmsB (P9WNY5)
- Mycobacterium tuberculosis (strain CDC 1551 / Oshkosh): mmsB (P9WNY4)
- Oryctolagus cuniculus (Rabbit): HIBADH (P32185)
- Pongo abelii (Sumatran orangutan) (Pongo pygmaeus abelii): HIBADH (Q5R5E7)
- Pseudomonas aeruginosa (strain ATCC 15692 / DSM 22644 / CIP 104116 / JCM 14847 / LMG 12228 / 1C / PRS 101 / PAO1): mmsB (P28811)
- Rattus norvegicus (Rat): Hibadh (P29266)
